Organism: Homo sapiens

Complexes listed under this subunit:
1. signal peptidase complex: SPCS3, SEC11A, SPCS2, SEC11C, [this subunit] [Compleat; PMID 1846444]
2. Signal peptidase complex, SEC11C variant: SPCS3, SPCS2, SEC11C, [this subunit] [ComplexPortal, PDB; PMID 14755292, 34388369; PDB:7p2q]
3. Signal peptidase complex, SEC11A variant: SPCS3, SEC11A, SPCS2, [this subunit] [ComplexPortal, PDB, hu.MAP, hu.MAP2; PMID 14755292, 34388369; PDB:7p2p, PDB:7P2P]

Subunit: SPCS1